Curated chemical-gene interactions, Comparative Toxicogenomics Database (part 2 of 7)
Organism: Homo sapiens

- [NOG protein co-treated with the compound co-treated with dorsomorphin co-treated with 4-(5-benzo(1,3)dioxol-5-yl-4-pyridin-2-yl-1H-imidazol-2-yl)benzamide] results in increased expression of CASP8 mRNA (PMID 27188386)
- [NOG protein co-treated with the compound co-treated with dorsomorphin co-treated with 4-(5-benzo(1,3)dioxol-5-yl-4-pyridin-2-yl-1H-imidazol-2-yl)benzamide] results in increased expression of CAV2 mRNA (PMID 27188386)
- [NOG protein co-treated with the compound co-treated with dorsomorphin co-treated with 4-(5-benzo(1,3)dioxol-5-yl-4-pyridin-2-yl-1H-imidazol-2-yl)benzamide] results in decreased expression of CBX5 mRNA (PMID 27188386)
- [NOG protein co-treated with the compound co-treated with dorsomorphin co-treated with 4-(5-benzo(1,3)dioxol-5-yl-4-pyridin-2-yl-1H-imidazol-2-yl)benzamide] results in increased expression of CC2D1B mRNA (PMID 27188386)
- [NOG protein co-treated with the compound co-treated with dorsomorphin co-treated with 4-(5-benzo(1,3)dioxol-5-yl-4-pyridin-2-yl-1H-imidazol-2-yl)benzamide] results in decreased expression of CCBE1 mRNA (PMID 27188386)
- [NOG protein co-treated with the compound co-treated with dorsomorphin co-treated with 4-(5-benzo(1,3)dioxol-5-yl-4-pyridin-2-yl-1H-imidazol-2-yl)benzamide] results in decreased expression of CCDC121 mRNA (PMID 27188386)
- [NOG protein co-treated with the compound co-treated with dorsomorphin co-treated with 4-(5-benzo(1,3)dioxol-5-yl-4-pyridin-2-yl-1H-imidazol-2-yl)benzamide] results in decreased expression of CCDC136 mRNA (PMID 27188386)
- [NOG protein co-treated with the compound co-treated with dorsomorphin co-treated with 4-(5-benzo(1,3)dioxol-5-yl-4-pyridin-2-yl-1H-imidazol-2-yl)benzamide] results in decreased expression of CCDC177 mRNA (PMID 27188386)
- [NOG protein co-treated with the compound co-treated with dorsomorphin co-treated with 4-(5-benzo(1,3)dioxol-5-yl-4-pyridin-2-yl-1H-imidazol-2-yl)benzamide] results in increased expression of CCN1 mRNA (PMID 27188386)
- [NOG protein co-treated with the compound co-treated with dorsomorphin co-treated with 4-(5-benzo(1,3)dioxol-5-yl-4-pyridin-2-yl-1H-imidazol-2-yl)benzamide] results in increased expression of CCN2 mRNA (PMID 27188386)
- [NOG protein co-treated with the compound co-treated with dorsomorphin co-treated with 4-(5-benzo(1,3)dioxol-5-yl-4-pyridin-2-yl-1H-imidazol-2-yl)benzamide] results in decreased expression of CCNG2 mRNA (PMID 27188386)
- [NOG protein co-treated with the compound co-treated with dorsomorphin co-treated with 4-(5-benzo(1,3)dioxol-5-yl-4-pyridin-2-yl-1H-imidazol-2-yl)benzamide] results in decreased expression of CCNT2 mRNA (PMID 27188386)
- [NOG protein co-treated with the compound co-treated with dorsomorphin co-treated with 4-(5-benzo(1,3)dioxol-5-yl-4-pyridin-2-yl-1H-imidazol-2-yl)benzamide] results in increased expression of CDC14B mRNA (PMID 27188386)
- [NOG protein co-treated with the compound co-treated with dorsomorphin co-treated with 4-(5-benzo(1,3)dioxol-5-yl-4-pyridin-2-yl-1H-imidazol-2-yl)benzamide] results in increased expression of CDC42BPA mRNA (PMID 27188386)
- [NOG protein co-treated with the compound co-treated with dorsomorphin co-treated with 4-(5-benzo(1,3)dioxol-5-yl-4-pyridin-2-yl-1H-imidazol-2-yl)benzamide] results in decreased expression of CDH11 mRNA (PMID 27188386)
- [NOG protein co-treated with the compound co-treated with dorsomorphin co-treated with 4-(5-benzo(1,3)dioxol-5-yl-4-pyridin-2-yl-1H-imidazol-2-yl)benzamide] results in increased expression of CDH6 mRNA (PMID 27188386)
- [NOG protein co-treated with the compound co-treated with dorsomorphin co-treated with 4-(5-benzo(1,3)dioxol-5-yl-4-pyridin-2-yl-1H-imidazol-2-yl)benzamide] results in decreased expression of CDH7 mRNA (PMID 27188386)
- [NOG protein co-treated with the compound co-treated with dorsomorphin co-treated with 4-(5-benzo(1,3)dioxol-5-yl-4-pyridin-2-yl-1H-imidazol-2-yl)benzamide] results in decreased expression of CDH9 mRNA (PMID 27188386)
- [NOG protein co-treated with the compound co-treated with dorsomorphin co-treated with 4-(5-benzo(1,3)dioxol-5-yl-4-pyridin-2-yl-1H-imidazol-2-yl)benzamide] results in increased expression of CDK3 mRNA (PMID 27188386)
- [NOG protein co-treated with the compound co-treated with dorsomorphin co-treated with 4-(5-benzo(1,3)dioxol-5-yl-4-pyridin-2-yl-1H-imidazol-2-yl)benzamide] results in increased expression of CDK6 mRNA (PMID 27188386)
- [NOG protein co-treated with the compound co-treated with dorsomorphin co-treated with 4-(5-benzo(1,3)dioxol-5-yl-4-pyridin-2-yl-1H-imidazol-2-yl)benzamide] results in increased expression of CDKN1A mRNA (PMID 27188386)
- [NOG protein co-treated with the compound co-treated with dorsomorphin co-treated with 4-(5-benzo(1,3)dioxol-5-yl-4-pyridin-2-yl-1H-imidazol-2-yl)benzamide] results in increased expression of CEBPB mRNA (PMID 27188386)
- [NOG protein co-treated with the compound co-treated with dorsomorphin co-treated with 4-(5-benzo(1,3)dioxol-5-yl-4-pyridin-2-yl-1H-imidazol-2-yl)benzamide] results in increased expression of CEL mRNA (PMID 27188386)
- [NOG protein co-treated with the compound co-treated with dorsomorphin co-treated with 4-(5-benzo(1,3)dioxol-5-yl-4-pyridin-2-yl-1H-imidazol-2-yl)benzamide] results in decreased expression of CELF5 mRNA (PMID 27188386)
- [NOG protein co-treated with the compound co-treated with dorsomorphin co-treated with 4-(5-benzo(1,3)dioxol-5-yl-4-pyridin-2-yl-1H-imidazol-2-yl)benzamide] results in decreased expression of CEP19 mRNA (PMID 27188386)
- [NOG protein co-treated with the compound co-treated with dorsomorphin co-treated with 4-(5-benzo(1,3)dioxol-5-yl-4-pyridin-2-yl-1H-imidazol-2-yl)benzamide] results in decreased expression of CEP83 mRNA (PMID 27188386)
- [NOG protein co-treated with the compound co-treated with dorsomorphin co-treated with 4-(5-benzo(1,3)dioxol-5-yl-4-pyridin-2-yl-1H-imidazol-2-yl)benzamide] results in increased expression of CEP85L mRNA (PMID 27188386)
- [NOG protein co-treated with the compound co-treated with dorsomorphin co-treated with 4-(5-benzo(1,3)dioxol-5-yl-4-pyridin-2-yl-1H-imidazol-2-yl)benzamide] results in decreased expression of CFAP91 mRNA (PMID 27188386)
- [NOG protein co-treated with the compound co-treated with dorsomorphin co-treated with 4-(5-benzo(1,3)dioxol-5-yl-4-pyridin-2-yl-1H-imidazol-2-yl)benzamide] results in decreased expression of CFAP96 mRNA (PMID 27188386)
- [NOG protein co-treated with the compound co-treated with dorsomorphin co-treated with 4-(5-benzo(1,3)dioxol-5-yl-4-pyridin-2-yl-1H-imidazol-2-yl)benzamide] results in increased expression of CFTR mRNA (PMID 27188386)
- [NOG protein co-treated with the compound co-treated with dorsomorphin co-treated with 4-(5-benzo(1,3)dioxol-5-yl-4-pyridin-2-yl-1H-imidazol-2-yl)benzamide] results in increased expression of CHAC1 mRNA (PMID 27188386)
- [NOG protein co-treated with the compound co-treated with dorsomorphin co-treated with 4-(5-benzo(1,3)dioxol-5-yl-4-pyridin-2-yl-1H-imidazol-2-yl)benzamide] results in decreased expression of CHD9 mRNA (PMID 27188386)
- [NOG protein co-treated with the compound co-treated with dorsomorphin co-treated with 4-(5-benzo(1,3)dioxol-5-yl-4-pyridin-2-yl-1H-imidazol-2-yl)benzamide] results in increased expression of CHKA mRNA (PMID 27188386)
- [NOG protein co-treated with the compound co-treated with dorsomorphin co-treated with 4-(5-benzo(1,3)dioxol-5-yl-4-pyridin-2-yl-1H-imidazol-2-yl)benzamide] results in increased expression of CHODL mRNA (PMID 27188386)
- [NOG protein co-treated with the compound co-treated with dorsomorphin co-treated with 4-(5-benzo(1,3)dioxol-5-yl-4-pyridin-2-yl-1H-imidazol-2-yl)benzamide] results in increased expression of CHORDC1 mRNA (PMID 27188386)
- [NOG protein co-treated with the compound co-treated with dorsomorphin co-treated with 4-(5-benzo(1,3)dioxol-5-yl-4-pyridin-2-yl-1H-imidazol-2-yl)benzamide] results in decreased expression of CHRDL1 mRNA (PMID 27188386)
- [NOG protein co-treated with the compound co-treated with dorsomorphin co-treated with 4-(5-benzo(1,3)dioxol-5-yl-4-pyridin-2-yl-1H-imidazol-2-yl)benzamide] results in decreased expression of CIB1 mRNA (PMID 27188386)
- [NOG protein co-treated with the compound co-treated with dorsomorphin co-treated with 4-(5-benzo(1,3)dioxol-5-yl-4-pyridin-2-yl-1H-imidazol-2-yl)benzamide] results in decreased expression of CIMAP1B mRNA (PMID 27188386)
- [NOG protein co-treated with the compound co-treated with dorsomorphin co-treated with 4-(5-benzo(1,3)dioxol-5-yl-4-pyridin-2-yl-1H-imidazol-2-yl)benzamide] results in increased expression of CLN3 mRNA (PMID 27188386)
- [NOG protein co-treated with the compound co-treated with dorsomorphin co-treated with 4-(5-benzo(1,3)dioxol-5-yl-4-pyridin-2-yl-1H-imidazol-2-yl)benzamide] results in increased expression of CLU mRNA (PMID 27188386)
- [NOG protein co-treated with the compound co-treated with dorsomorphin co-treated with 4-(5-benzo(1,3)dioxol-5-yl-4-pyridin-2-yl-1H-imidazol-2-yl)benzamide] results in decreased expression of CLUAP1 mRNA (PMID 27188386)
- [NOG protein co-treated with the compound co-treated with dorsomorphin co-treated with 4-(5-benzo(1,3)dioxol-5-yl-4-pyridin-2-yl-1H-imidazol-2-yl)benzamide] results in decreased expression of CNFN mRNA (PMID 27188386)
- [NOG protein co-treated with the compound co-treated with dorsomorphin co-treated with 4-(5-benzo(1,3)dioxol-5-yl-4-pyridin-2-yl-1H-imidazol-2-yl)benzamide] results in decreased expression of CNKSR2 mRNA (PMID 27188386)
- [NOG protein co-treated with the compound co-treated with dorsomorphin co-treated with 4-(5-benzo(1,3)dioxol-5-yl-4-pyridin-2-yl-1H-imidazol-2-yl)benzamide] results in decreased expression of CNTN2 mRNA (PMID 27188386)
- [NOG protein co-treated with the compound co-treated with dorsomorphin co-treated with 4-(5-benzo(1,3)dioxol-5-yl-4-pyridin-2-yl-1H-imidazol-2-yl)benzamide] results in decreased expression of CNTNAP3 mRNA (PMID 27188386)
- [NOG protein co-treated with the compound co-treated with dorsomorphin co-treated with 4-(5-benzo(1,3)dioxol-5-yl-4-pyridin-2-yl-1H-imidazol-2-yl)benzamide] results in increased expression of COA1 mRNA (PMID 27188386)
- [NOG protein co-treated with the compound co-treated with dorsomorphin co-treated with 4-(5-benzo(1,3)dioxol-5-yl-4-pyridin-2-yl-1H-imidazol-2-yl)benzamide] results in increased expression of COL1A2 mRNA (PMID 27188386)
- [NOG protein co-treated with the compound co-treated with dorsomorphin co-treated with 4-(5-benzo(1,3)dioxol-5-yl-4-pyridin-2-yl-1H-imidazol-2-yl)benzamide] results in decreased expression of COLGALT2 mRNA (PMID 27188386)
- [NOG protein co-treated with the compound co-treated with dorsomorphin co-treated with 4-(5-benzo(1,3)dioxol-5-yl-4-pyridin-2-yl-1H-imidazol-2-yl)benzamide] results in increased expression of COPG2IT1 mRNA (PMID 27188386)
- [NOG protein co-treated with the compound co-treated with dorsomorphin co-treated with 4-(5-benzo(1,3)dioxol-5-yl-4-pyridin-2-yl-1H-imidazol-2-yl)benzamide] results in increased expression of CPEB2 mRNA (PMID 27188386)
- [NOG protein co-treated with the compound co-treated with dorsomorphin co-treated with 4-(5-benzo(1,3)dioxol-5-yl-4-pyridin-2-yl-1H-imidazol-2-yl)benzamide] results in increased expression of CPT1A mRNA (PMID 27188386)
- [NOG protein co-treated with the compound co-treated with dorsomorphin co-treated with 4-(5-benzo(1,3)dioxol-5-yl-4-pyridin-2-yl-1H-imidazol-2-yl)benzamide] results in decreased expression of CTC1 mRNA (PMID 27188386)
- [NOG protein co-treated with the compound co-treated with dorsomorphin co-treated with 4-(5-benzo(1,3)dioxol-5-yl-4-pyridin-2-yl-1H-imidazol-2-yl)benzamide] results in increased expression of CTCFL mRNA (PMID 27188386)
- [NOG protein co-treated with the compound co-treated with dorsomorphin co-treated with 4-(5-benzo(1,3)dioxol-5-yl-4-pyridin-2-yl-1H-imidazol-2-yl)benzamide] results in decreased expression of CTDSP1 mRNA (PMID 27188386)
- [NOG protein co-treated with the compound co-treated with dorsomorphin co-treated with 4-(5-benzo(1,3)dioxol-5-yl-4-pyridin-2-yl-1H-imidazol-2-yl)benzamide] results in increased expression of CTH mRNA (PMID 27188386)
- [NOG protein co-treated with the compound co-treated with dorsomorphin co-treated with 4-(5-benzo(1,3)dioxol-5-yl-4-pyridin-2-yl-1H-imidazol-2-yl)benzamide] results in decreased expression of CTNND2 mRNA (PMID 27188386)
- [NOG protein co-treated with the compound co-treated with dorsomorphin co-treated with 4-(5-benzo(1,3)dioxol-5-yl-4-pyridin-2-yl-1H-imidazol-2-yl)benzamide] results in decreased expression of CUZD1 mRNA (PMID 27188386)
- [NOG protein co-treated with the compound co-treated with dorsomorphin co-treated with 4-(5-benzo(1,3)dioxol-5-yl-4-pyridin-2-yl-1H-imidazol-2-yl)benzamide] results in decreased expression of CXCL6 mRNA (PMID 27188386)
- [NOG protein co-treated with the compound co-treated with dorsomorphin co-treated with 4-(5-benzo(1,3)dioxol-5-yl-4-pyridin-2-yl-1H-imidazol-2-yl)benzamide] results in increased expression of CXCR2 mRNA (PMID 27188386)
- [NOG protein co-treated with the compound co-treated with dorsomorphin co-treated with 4-(5-benzo(1,3)dioxol-5-yl-4-pyridin-2-yl-1H-imidazol-2-yl)benzamide] results in decreased expression of CXCR4 mRNA (PMID 27188386)
- [NOG protein co-treated with the compound co-treated with dorsomorphin co-treated with 4-(5-benzo(1,3)dioxol-5-yl-4-pyridin-2-yl-1H-imidazol-2-yl)benzamide] results in increased expression of CYP1B1 mRNA (PMID 27188386)
- [NOG protein co-treated with the compound co-treated with dorsomorphin co-treated with 4-(5-benzo(1,3)dioxol-5-yl-4-pyridin-2-yl-1H-imidazol-2-yl)benzamide] results in increased expression of CYTH3 mRNA (PMID 27188386)
- [NOG protein co-treated with the compound co-treated with dorsomorphin co-treated with 4-(5-benzo(1,3)dioxol-5-yl-4-pyridin-2-yl-1H-imidazol-2-yl)benzamide] results in decreased expression of DAB1 mRNA (PMID 27188386)
- [NOG protein co-treated with the compound co-treated with dorsomorphin co-treated with 4-(5-benzo(1,3)dioxol-5-yl-4-pyridin-2-yl-1H-imidazol-2-yl)benzamide] results in decreased expression of DBR1 mRNA (PMID 27188386)
- [NOG protein co-treated with the compound co-treated with dorsomorphin co-treated with 4-(5-benzo(1,3)dioxol-5-yl-4-pyridin-2-yl-1H-imidazol-2-yl)benzamide] results in decreased expression of DCX mRNA (PMID 27188386)
- [NOG protein co-treated with the compound co-treated with dorsomorphin co-treated with 4-(5-benzo(1,3)dioxol-5-yl-4-pyridin-2-yl-1H-imidazol-2-yl)benzamide] results in increased expression of DDIT3 mRNA (PMID 27188386)
- [NOG protein co-treated with the compound co-treated with dorsomorphin co-treated with 4-(5-benzo(1,3)dioxol-5-yl-4-pyridin-2-yl-1H-imidazol-2-yl)benzamide] results in decreased expression of DDIT4L mRNA (PMID 27188386)
- [NOG protein co-treated with the compound co-treated with dorsomorphin co-treated with 4-(5-benzo(1,3)dioxol-5-yl-4-pyridin-2-yl-1H-imidazol-2-yl)benzamide] results in increased expression of DDR2 mRNA (PMID 27188386)
- [NOG protein co-treated with the compound co-treated with dorsomorphin co-treated with 4-(5-benzo(1,3)dioxol-5-yl-4-pyridin-2-yl-1H-imidazol-2-yl)benzamide] results in decreased expression of DENND1B mRNA (PMID 27188386)
- [NOG protein co-treated with the compound co-treated with dorsomorphin co-treated with 4-(5-benzo(1,3)dioxol-5-yl-4-pyridin-2-yl-1H-imidazol-2-yl)benzamide] results in increased expression of DENND2C mRNA (PMID 27188386)
- [NOG protein co-treated with the compound co-treated with dorsomorphin co-treated with 4-(5-benzo(1,3)dioxol-5-yl-4-pyridin-2-yl-1H-imidazol-2-yl)benzamide] results in decreased expression of DGKI mRNA (PMID 27188386)
- [NOG protein co-treated with the compound co-treated with dorsomorphin co-treated with 4-(5-benzo(1,3)dioxol-5-yl-4-pyridin-2-yl-1H-imidazol-2-yl)benzamide] results in decreased expression of DGKQ mRNA (PMID 27188386)
- [NOG protein co-treated with the compound co-treated with dorsomorphin co-treated with 4-(5-benzo(1,3)dioxol-5-yl-4-pyridin-2-yl-1H-imidazol-2-yl)benzamide] results in decreased expression of DHRS11 mRNA (PMID 27188386)
- [NOG protein co-treated with the compound co-treated with dorsomorphin co-treated with 4-(5-benzo(1,3)dioxol-5-yl-4-pyridin-2-yl-1H-imidazol-2-yl)benzamide] results in increased expression of DHRS2 mRNA (PMID 27188386)
- [NOG protein co-treated with the compound co-treated with dorsomorphin co-treated with 4-(5-benzo(1,3)dioxol-5-yl-4-pyridin-2-yl-1H-imidazol-2-yl)benzamide] results in decreased expression of DHX30 mRNA (PMID 27188386)
- [NOG protein co-treated with the compound co-treated with dorsomorphin co-treated with 4-(5-benzo(1,3)dioxol-5-yl-4-pyridin-2-yl-1H-imidazol-2-yl)benzamide] results in decreased expression of DIO3OS mRNA (PMID 27188386)
- [NOG protein co-treated with the compound co-treated with dorsomorphin co-treated with 4-(5-benzo(1,3)dioxol-5-yl-4-pyridin-2-yl-1H-imidazol-2-yl)benzamide] results in decreased expression of DLG1 mRNA (PMID 27188386)
- [NOG protein co-treated with the compound co-treated with dorsomorphin co-treated with 4-(5-benzo(1,3)dioxol-5-yl-4-pyridin-2-yl-1H-imidazol-2-yl)benzamide] results in increased expression of DLGAP1-AS2 mRNA (PMID 27188386)
- [NOG protein co-treated with the compound co-treated with dorsomorphin co-treated with 4-(5-benzo(1,3)dioxol-5-yl-4-pyridin-2-yl-1H-imidazol-2-yl)benzamide] results in decreased expression of DLL1 mRNA (PMID 27188386)
- [NOG protein co-treated with the compound co-treated with dorsomorphin co-treated with 4-(5-benzo(1,3)dioxol-5-yl-4-pyridin-2-yl-1H-imidazol-2-yl)benzamide] results in increased expression of DLX3 mRNA (PMID 27188386)
- [NOG protein co-treated with the compound co-treated with dorsomorphin co-treated with 4-(5-benzo(1,3)dioxol-5-yl-4-pyridin-2-yl-1H-imidazol-2-yl)benzamide] results in increased expression of DLX5 mRNA (PMID 27188386)
- [NOG protein co-treated with the compound co-treated with dorsomorphin co-treated with 4-(5-benzo(1,3)dioxol-5-yl-4-pyridin-2-yl-1H-imidazol-2-yl)benzamide] results in increased expression of DLX6 mRNA (PMID 27188386)
- [NOG protein co-treated with the compound co-treated with dorsomorphin co-treated with 4-(5-benzo(1,3)dioxol-5-yl-4-pyridin-2-yl-1H-imidazol-2-yl)benzamide] results in increased expression of DNAJB1 mRNA (PMID 27188386)
- [NOG protein co-treated with the compound co-treated with dorsomorphin co-treated with 4-(5-benzo(1,3)dioxol-5-yl-4-pyridin-2-yl-1H-imidazol-2-yl)benzamide] results in decreased expression of DOCK6 mRNA (PMID 27188386)
- [NOG protein co-treated with the compound co-treated with dorsomorphin co-treated with 4-(5-benzo(1,3)dioxol-5-yl-4-pyridin-2-yl-1H-imidazol-2-yl)benzamide] results in decreased expression of DOCK7 mRNA (PMID 27188386)
- [NOG protein co-treated with the compound co-treated with dorsomorphin co-treated with 4-(5-benzo(1,3)dioxol-5-yl-4-pyridin-2-yl-1H-imidazol-2-yl)benzamide] results in decreased expression of DORIP1 mRNA (PMID 27188386)
- [NOG protein co-treated with the compound co-treated with dorsomorphin co-treated with 4-(5-benzo(1,3)dioxol-5-yl-4-pyridin-2-yl-1H-imidazol-2-yl)benzamide] results in increased expression of DUSP1 mRNA (PMID 27188386)
- [NOG protein co-treated with the compound co-treated with dorsomorphin co-treated with 4-(5-benzo(1,3)dioxol-5-yl-4-pyridin-2-yl-1H-imidazol-2-yl)benzamide] results in increased expression of DUSP10 mRNA (PMID 27188386)
- [NOG protein co-treated with the compound co-treated with dorsomorphin co-treated with 4-(5-benzo(1,3)dioxol-5-yl-4-pyridin-2-yl-1H-imidazol-2-yl)benzamide] results in increased expression of DUSP14 mRNA (PMID 27188386)
- [NOG protein co-treated with the compound co-treated with dorsomorphin co-treated with 4-(5-benzo(1,3)dioxol-5-yl-4-pyridin-2-yl-1H-imidazol-2-yl)benzamide] results in increased expression of DUSP5 mRNA (PMID 27188386)
- [NOG protein co-treated with the compound co-treated with dorsomorphin co-treated with 4-(5-benzo(1,3)dioxol-5-yl-4-pyridin-2-yl-1H-imidazol-2-yl)benzamide] results in increased expression of DUSP8 mRNA (PMID 27188386)
- [NOG protein co-treated with the compound co-treated with dorsomorphin co-treated with 4-(5-benzo(1,3)dioxol-5-yl-4-pyridin-2-yl-1H-imidazol-2-yl)benzamide] results in decreased expression of EBF1 mRNA (PMID 27188386)
- [NOG protein co-treated with the compound co-treated with dorsomorphin co-treated with 4-(5-benzo(1,3)dioxol-5-yl-4-pyridin-2-yl-1H-imidazol-2-yl)benzamide] results in decreased expression of EEF1AKMT2 mRNA (PMID 27188386)
- [NOG protein co-treated with the compound co-treated with dorsomorphin co-treated with 4-(5-benzo(1,3)dioxol-5-yl-4-pyridin-2-yl-1H-imidazol-2-yl)benzamide] results in decreased expression of EEF1AKMT3 mRNA (PMID 27188386)
- [NOG protein co-treated with the compound co-treated with dorsomorphin co-treated with 4-(5-benzo(1,3)dioxol-5-yl-4-pyridin-2-yl-1H-imidazol-2-yl)benzamide] results in increased expression of EFCAB6 mRNA (PMID 27188386)
- [NOG protein co-treated with the compound co-treated with dorsomorphin co-treated with 4-(5-benzo(1,3)dioxol-5-yl-4-pyridin-2-yl-1H-imidazol-2-yl)benzamide] results in increased expression of EFHB mRNA (PMID 27188386)
- [NOG protein co-treated with the compound co-treated with dorsomorphin co-treated with 4-(5-benzo(1,3)dioxol-5-yl-4-pyridin-2-yl-1H-imidazol-2-yl)benzamide] results in increased expression of EFNA1 mRNA (PMID 27188386)
- [NOG protein co-treated with the compound co-treated with dorsomorphin co-treated with 4-(5-benzo(1,3)dioxol-5-yl-4-pyridin-2-yl-1H-imidazol-2-yl)benzamide] results in increased expression of EGF mRNA (PMID 27188386)
- [NOG protein co-treated with the compound co-treated with dorsomorphin co-treated with 4-(5-benzo(1,3)dioxol-5-yl-4-pyridin-2-yl-1H-imidazol-2-yl)benzamide] results in decreased expression of EGFL7 mRNA (PMID 27188386)
- [NOG protein co-treated with the compound co-treated with dorsomorphin co-treated with 4-(5-benzo(1,3)dioxol-5-yl-4-pyridin-2-yl-1H-imidazol-2-yl)benzamide] results in decreased expression of EGFR mRNA (PMID 27188386)
- [NOG protein co-treated with the compound co-treated with dorsomorphin co-treated with 4-(5-benzo(1,3)dioxol-5-yl-4-pyridin-2-yl-1H-imidazol-2-yl)benzamide] results in increased expression of EGR1 mRNA (PMID 27188386)
- [NOG protein co-treated with the compound co-treated with dorsomorphin co-treated with 4-(5-benzo(1,3)dioxol-5-yl-4-pyridin-2-yl-1H-imidazol-2-yl)benzamide] results in increased expression of EGR2 mRNA (PMID 27188386)
- [NOG protein co-treated with the compound co-treated with dorsomorphin co-treated with 4-(5-benzo(1,3)dioxol-5-yl-4-pyridin-2-yl-1H-imidazol-2-yl)benzamide] results in increased expression of EGR4 mRNA (PMID 27188386)
- [NOG protein co-treated with the compound co-treated with dorsomorphin co-treated with 4-(5-benzo(1,3)dioxol-5-yl-4-pyridin-2-yl-1H-imidazol-2-yl)benzamide] results in decreased expression of EID2B mRNA (PMID 27188386)
- [NOG protein co-treated with the compound co-treated with dorsomorphin co-treated with 4-(5-benzo(1,3)dioxol-5-yl-4-pyridin-2-yl-1H-imidazol-2-yl)benzamide] results in decreased expression of EID3 mRNA (PMID 27188386)
- [NOG protein co-treated with the compound co-treated with dorsomorphin co-treated with 4-(5-benzo(1,3)dioxol-5-yl-4-pyridin-2-yl-1H-imidazol-2-yl)benzamide] results in decreased expression of EIF2AK4 mRNA (PMID 27188386)
- [NOG protein co-treated with the compound co-treated with dorsomorphin co-treated with 4-(5-benzo(1,3)dioxol-5-yl-4-pyridin-2-yl-1H-imidazol-2-yl)benzamide] results in decreased expression of EIF4E3 mRNA (PMID 27188386)
- [NOG protein co-treated with the compound co-treated with dorsomorphin co-treated with 4-(5-benzo(1,3)dioxol-5-yl-4-pyridin-2-yl-1H-imidazol-2-yl)benzamide] results in decreased expression of ENO3 mRNA (PMID 27188386)
- [NOG protein co-treated with the compound co-treated with dorsomorphin co-treated with 4-(5-benzo(1,3)dioxol-5-yl-4-pyridin-2-yl-1H-imidazol-2-yl)benzamide] results in increased expression of EPCAM mRNA (PMID 27188386)
- [NOG protein co-treated with the compound co-treated with dorsomorphin co-treated with 4-(5-benzo(1,3)dioxol-5-yl-4-pyridin-2-yl-1H-imidazol-2-yl)benzamide] results in increased expression of EPDR1 mRNA (PMID 27188386)
- [NOG protein co-treated with the compound co-treated with dorsomorphin co-treated with 4-(5-benzo(1,3)dioxol-5-yl-4-pyridin-2-yl-1H-imidazol-2-yl)benzamide] results in increased expression of EPHA2 mRNA (PMID 27188386)
- [NOG protein co-treated with the compound co-treated with dorsomorphin co-treated with 4-(5-benzo(1,3)dioxol-5-yl-4-pyridin-2-yl-1H-imidazol-2-yl)benzamide] results in decreased expression of EPHB1 mRNA (PMID 27188386)
- [NOG protein co-treated with the compound co-treated with dorsomorphin co-treated with 4-(5-benzo(1,3)dioxol-5-yl-4-pyridin-2-yl-1H-imidazol-2-yl)benzamide] results in decreased expression of EPHB2 mRNA (PMID 27188386)
- [NOG protein co-treated with the compound co-treated with dorsomorphin co-treated with 4-(5-benzo(1,3)dioxol-5-yl-4-pyridin-2-yl-1H-imidazol-2-yl)benzamide] results in decreased expression of EPHX2 mRNA (PMID 27188386)
- [NOG protein co-treated with the compound co-treated with dorsomorphin co-treated with 4-(5-benzo(1,3)dioxol-5-yl-4-pyridin-2-yl-1H-imidazol-2-yl)benzamide] results in decreased expression of ERAP1 mRNA (PMID 27188386)
- [NOG protein co-treated with the compound co-treated with dorsomorphin co-treated with 4-(5-benzo(1,3)dioxol-5-yl-4-pyridin-2-yl-1H-imidazol-2-yl)benzamide] results in decreased expression of ERICH1 mRNA (PMID 27188386)
- [NOG protein co-treated with the compound co-treated with dorsomorphin co-treated with 4-(5-benzo(1,3)dioxol-5-yl-4-pyridin-2-yl-1H-imidazol-2-yl)benzamide] results in increased expression of ERP27 mRNA (PMID 27188386)
- [NOG protein co-treated with the compound co-treated with dorsomorphin co-treated with 4-(5-benzo(1,3)dioxol-5-yl-4-pyridin-2-yl-1H-imidazol-2-yl)benzamide] results in decreased expression of ETAA1 mRNA (PMID 27188386)
- [NOG protein co-treated with the compound co-treated with dorsomorphin co-treated with 4-(5-benzo(1,3)dioxol-5-yl-4-pyridin-2-yl-1H-imidazol-2-yl)benzamide] results in decreased expression of EXOC7 mRNA (PMID 27188386)

Compound: p-Chloromercuribenzoic Acid (MeSH D020245)
